Pathway figure: Purine synthesis and degradation
Paper: Mycophenolate mofetil inhibits human Tenon fibroblast proliferation by guanosine depletion. C Heinz, et al. Br J Ophthalmol. 2003 Nov;87(11):1397-1398. PMC1771913, F1

Caption: Purine synthesis and degradation. MMF blocks the key enzyme IMPDH of the guanosine de novo synthesis. Guanosine is also produced by a salvage pathway from purine degradation. MMF = mycophenolate mofetil; IMPDH = inosine monophoshate dehydrogenase; HGPRT = hypoxanthine phosphoribosyl transferase, MP = monophoshate; DP = diphosphate (modified from Karlson).
